Curated chemical-gene interactions, Comparative Toxicogenomics Database (part 1 of 4)
Organism: Mus musculus

The compound results in increased expression of mRNA:
- Abi3bp, Acta1, Actn3, Ada, Adam33, Adamdec1, Adgrd1, Aen, Akap12, Aloxe3, Als2cl, Ap1s1, Asprv1, Atf4, Atg4c, Atp6v0a1, Atp6v0a4, Atxn3, Bche, Bcl11a, Bclaf1, Bglap3, Brd7, Cacng1, Calm4, Capn3, Casz1, Cavin1, Ccdc82, Ccnl2, Cd248, Cd55, Cdc14b, Cdh13, Cdh3, Celsr2, Cep63, Ces2e, Ces2g, Clec2d, Clec2f, Clk4, Col17a1, Col4a6, Cpxm2, Crct1, Crispld2, Csnk1g2, Cyp2e1, Cysrt1, D5Ertd579e, Dancr, Dbp, Ddx5, Def6, Dgat2, Dgka, Dgkq, Dicer1, Dnajb5, Dnm2, Dolpp1, Ecm1, Efhd1, Efna1, Efs, Ehd4, Eif1, Eif3d, Eif4ebp3, Eif4g1, Eif4g3, Exoc6b, F13a1, F5, Fat2, Fdxacb1, Fgf9, Fgfr3, Fhad1, Fkbp3, Fndc1, Foxf1, Fxr2, Fxyd3, Gabra3, Gatad2a, Gcn1, Gda, Gnai1, Gripap1, Gtf3c1, H19, Herc4, Hmcn2, Hnrnpab, Hnrnpf, Hnrnph1, Hr, Hsd17b14, Icosl, Ighm, Ighv1-62, Ighv1-9, Igkv14-111, Igkv19-93, Igkv6-15, Igkv9-120, Igl, Ik, Itih5, Itpr2, Kat14, Kctd15, Klhl18, Klhl29, Krt13, Krt4, Lama5, Lamb1, Large2, Larp4b, Lce1a1, Lce1a2, Lce1c, Lce3a, Lce3b, Lce3c, Lce3d, Loricrin, Lrrc45, Lrrn4, Ltv1, Lyve1, Mat2a, Med24, Mef2c, Meg3, Mfap4, Mfsd2a, Micall1, Mlst8, Mst1r, Mt1, Mt2, Muc16, Mybpc1, Myh1, Myh4, Myl6 (PMID 26377693)
- Mylk, Myom3, Myoz1, Ncoa3, Neat1, Neb, Nexn, Nhsl1, Noc2l, Nono, Nop2, Npm1, Nrbp2, Nsfl1c, Nup85, Nxf1, Nxn, Paf1, Pan3, Pank4, Pcp2, Pdap1, Pdk2, Phyhip, Piezo1, Pkia, Plagl2, Plcd1, Plch2, Plekhg6, Plekhh3, Pnck, Poldip3, Ppfia3, Prickle3, Prkci, Psmd3, Ptma, Ptprz1, Rab44, Rasd2, Rassf1, Rbm25, Rbm39, Rbm6, Rexo4, Rhot2, Rnf20, Rnf43, Rsrp1, Ryr1, Safb2, Sbsn, Scyl1, Serpina1a, Serpina1c, Serpina1d, Serpina1e, Serpina3h, Serpina3i, Serpinb3c, Serpinb5, Setd6, Sfr1, Sfrp2, Clasrp, Sh3bgr, Sh3bp1, Shisa2, Slmap, Smc1a, Smoc2, Smpd3, Smtnl1, Snai2, Snrnp70, Sorbs1, Sox2, Sparcl1, Spib, Spink1, Srcin1, Srsf5, Ssh3, Sspn, Stbd1, Sulf1, Tacc2, Tada2a, Tardbp, Tdrd3, Teddm3, Tef, Tenm2, Tenm4, Tepsin, Tmem91, Tnip1, Tnnc2, Tnnt3, Tnpo3, Tnxb, Trub2, Ttll7, Uaca, Ubr5, Unc45a, Usp2, Wnk4, Wscd2, Wt1, Yap1, Ybx1, Ythdc1, Zc3h7a, Zcchc7, Zfp185, Zfp423, Zfp710 (PMID 26377693)
- Cyp1a1, Cyp1b1 (PMID 12117779)
- Junb (PMID 19000923)

The compound results in decreased expression of mRNA:
- Abcc5, Acin1, Acnat2, Acod1, Alg14, Alkbh7, Ankrd26, Arhgap23, Arl3, Asgr2, Atp13a3, Atp5mg, Atp6v0e, Bckdhb, Bmal1, C2cd3, Capza2, Carmil1, Cav1, Ccndbp1, Cd47, Cdc42, Cdk14, Cebpd, Cep41, Chka, Cish, Clec4f, Col4a4, Cope, Coprs, Cxcl5, Cyp1a1, Dixdc1, Dmtf1, Dusp3, Dvl3, Efnb1, Epb41, Ewsr1, Fbxo2, Fkbp1a, Frg1, Gch1, Gdf15, Gpr137b-ps, H13, H1f1, H1f4, Hagh, Hmbox1, Hmmr, Ier5, Iqsec1, Itgax, Itgb1, Kitl, Krtap19-4, Krtcap2, Laptm4a, Lipa, Lrrc8b, Mdm4, Med10, Med21, Med28, Med7, Mfap1b, Mia, Mideas, Mmgt1, Mpdu1, Mpeg1, Mpv17l2, Mtfr1, Nbeal1, Ndufb6, Nfkbia, Nktr, Notch1, Noxa1, Nphp1, Pbx1, Pcdhga9, Pdxk, Phf20l1, Pomp, Ppm1a, Ptpn5, Rabac1, Rabggtb, Rassf8, Rhob, Robo1, Rps3a3, Rtn3, Rtp4, Sdf4, Sec61b, Selenos, Sesn2, Smt3h2-ps2, Snap23, Sntb1, Spin1, Spp1, Srp9, Ssr2, Sumo2, Sys1, Thsd7a, Tm2d2, Tmed9, Tmem219, Tmem242, Tmem258, Tmem37, Trim35, Tusc3, Txlna, Ube2b, Uqcrq, Vcam1, Zdhhc22, Zfp367, Zfp628, Zfp664 (PMID 26377693)

The compound results in increased expression of protein:
- Cyp1a1, Trp53 (PMID 22120587)

The compound results in increased activity of protein:
- Ahr (PMID 12371477)

The compound affects the expression of mRNA:
- Gpatch1 (PMID 26377693)

Interactions in context:
- [Benzo(a)pyrene co-treated with benz(a)anthracene co-treated with benzo(b)fluoranthene co-treated with the compound] results in increased expression of AAAS mRNA (PMID 27858113)
- [Benzo(a)pyrene co-treated with benz(a)anthracene co-treated with benzo(b)fluoranthene co-treated with the compound] results in decreased expression of ABCC5 mRNA (PMID 27858113)
- [Benzo(a)pyrene co-treated with benz(a)anthracene co-treated with benzo(b)fluoranthene co-treated with the compound] results in decreased expression of ABI3BP mRNA (PMID 27858113)
- [Benzo(a)pyrene co-treated with benz(a)anthracene co-treated with benzo(b)fluoranthene co-treated with the compound] results in increased expression of ABLIM1 mRNA (PMID 27858113)
- [Benzo(a)pyrene co-treated with benz(a)anthracene co-treated with benzo(b)fluoranthene co-treated with the compound] results in decreased expression of ABRAXAS2 mRNA (PMID 27858113)
- [Benzo(a)pyrene co-treated with benz(a)anthracene co-treated with benzo(b)fluoranthene co-treated with the compound] results in decreased expression of ACIN1 mRNA (PMID 27858113)
- [Benzo(a)pyrene co-treated with benz(a)anthracene co-treated with benzo(b)fluoranthene co-treated with the compound] results in decreased expression of ACOT1 mRNA (PMID 27858113)
- [Benzo(a)pyrene co-treated with benz(a)anthracene co-treated with benzo(b)fluoranthene co-treated with the compound] results in decreased expression of ACOXL mRNA (PMID 27858113)
- [the compound co-treated with Tobacco Smoke Pollution] results in increased expression of ACTA2 protein (PMID 33345606)
- the compound promotes the reaction [Tobacco Smoke Pollution results in increased expression of ACTA2 protein] (PMID 33345606)
- [Benzo(a)pyrene co-treated with benz(a)anthracene co-treated with benzo(b)fluoranthene co-treated with the compound] results in decreased expression of ADAMTS14 mRNA (PMID 27858113)
- [Benzo(a)pyrene co-treated with benz(a)anthracene co-treated with benzo(b)fluoranthene co-treated with the compound] results in increased expression of ADD3 mRNA (PMID 27858113)
- [Benzo(a)pyrene co-treated with benz(a)anthracene co-treated with benzo(b)fluoranthene co-treated with the compound] results in increased expression of ADGRL4 mRNA (PMID 27858113)
- [Benzo(a)pyrene co-treated with benz(a)anthracene co-treated with benzo(b)fluoranthene co-treated with the compound] results in decreased expression of ADM mRNA (PMID 27858113)
- [Benzo(a)pyrene co-treated with benz(a)anthracene co-treated with benzo(b)fluoranthene co-treated with the compound] results in increased expression of AEN mRNA (PMID 27858113)
- [Benzo(a)pyrene co-treated with benz(a)anthracene co-treated with benzo(b)fluoranthene co-treated with the compound] results in decreased expression of AGBL2 mRNA (PMID 27858113)
- [Benzo(a)pyrene co-treated with benz(a)anthracene co-treated with benzo(b)fluoranthene co-treated with the compound] results in decreased expression of AGO2 mRNA (PMID 27858113)
- [Benzo(a)pyrene co-treated with benz(a)anthracene co-treated with benzo(b)fluoranthene co-treated with the compound] results in decreased expression of AHCYL2 mRNA (PMID 27858113)
- [Benzo(a)pyrene co-treated with benz(a)anthracene co-treated with benzo(b)fluoranthene co-treated with the compound] results in decreased expression of AHNAK mRNA (PMID 27858113)
- AHR affects the susceptibility to the compound (PMID 8571374)
- [Benzo(a)pyrene co-treated with benz(a)anthracene co-treated with benzo(b)fluoranthene co-treated with the compound] results in increased expression of AHRR mRNA (PMID 27858113)
- [Benzo(a)pyrene co-treated with benz(a)anthracene co-treated with benzo(b)fluoranthene co-treated with the compound] results in decreased expression of AIF1 mRNA (PMID 27858113)
- [Benzo(a)pyrene co-treated with benz(a)anthracene co-treated with benzo(b)fluoranthene co-treated with the compound] results in decreased expression of AKAP7 mRNA (PMID 27858113)
- [Benzo(a)pyrene co-treated with benz(a)anthracene co-treated with benzo(b)fluoranthene co-treated with the compound] results in decreased expression of ANGPTL4 mRNA (PMID 27858113)
- [Benzo(a)pyrene co-treated with benz(a)anthracene co-treated with benzo(b)fluoranthene co-treated with the compound] results in decreased expression of ANK3 mRNA (PMID 27858113)
- [Benzo(a)pyrene co-treated with benz(a)anthracene co-treated with benzo(b)fluoranthene co-treated with the compound] results in decreased expression of ANKRD12 mRNA (PMID 27858113)
- [Benzo(a)pyrene co-treated with benz(a)anthracene co-treated with benzo(b)fluoranthene co-treated with the compound] results in decreased expression of ANPEP mRNA (PMID 27858113)
- [Benzo(a)pyrene co-treated with benz(a)anthracene co-treated with benzo(b)fluoranthene co-treated with the compound] results in increased expression of APOL11B mRNA (PMID 27858113)
- [Benzo(a)pyrene co-treated with benz(a)anthracene co-treated with benzo(b)fluoranthene co-treated with the compound] results in decreased expression of APOL9A mRNA (PMID 27858113)
- [Benzo(a)pyrene co-treated with benz(a)anthracene co-treated with benzo(b)fluoranthene co-treated with the compound] results in decreased expression of APOL9B mRNA (PMID 27858113)
- [Benzo(a)pyrene co-treated with benz(a)anthracene co-treated with benzo(b)fluoranthene co-treated with the compound] results in decreased expression of AREG mRNA (PMID 27858113)
- [Benzo(a)pyrene co-treated with benz(a)anthracene co-treated with benzo(b)fluoranthene co-treated with the compound] results in decreased expression of ARGLU1 mRNA (PMID 27858113)
- [Benzo(a)pyrene co-treated with benz(a)anthracene co-treated with benzo(b)fluoranthene co-treated with the compound] results in decreased expression of ARHGEF38 mRNA (PMID 27858113)
- [Benzo(a)pyrene co-treated with benz(a)anthracene co-treated with benzo(b)fluoranthene co-treated with the compound] results in increased expression of ARHGEF40 mRNA (PMID 27858113)
- [Benzo(a)pyrene co-treated with benz(a)anthracene co-treated with benzo(b)fluoranthene co-treated with the compound] results in decreased expression of ARMC6 mRNA (PMID 27858113)
- [Benzo(a)pyrene co-treated with benz(a)anthracene co-treated with benzo(b)fluoranthene co-treated with the compound] results in decreased expression of ARRDC4 mRNA (PMID 27858113)
- [Benzo(a)pyrene co-treated with benz(a)anthracene co-treated with benzo(b)fluoranthene co-treated with the compound] results in increased expression of ARXES2 mRNA (PMID 27858113)
- [Benzo(a)pyrene co-treated with benz(a)anthracene co-treated with benzo(b)fluoranthene co-treated with the compound] results in decreased expression of ASGR2 mRNA (PMID 27858113)
- [Benzo(a)pyrene co-treated with benz(a)anthracene co-treated with benzo(b)fluoranthene co-treated with the compound] results in decreased expression of ASPH mRNA (PMID 27858113)
- [Benzo(a)pyrene co-treated with benz(a)anthracene co-treated with benzo(b)fluoranthene co-treated with the compound] results in decreased expression of ATP13A3 mRNA (PMID 27858113)
- [Benzo(a)pyrene co-treated with benz(a)anthracene co-treated with benzo(b)fluoranthene co-treated with the compound] results in decreased expression of ATP2A2 mRNA (PMID 27858113)
- [Benzo(a)pyrene co-treated with benz(a)anthracene co-treated with benzo(b)fluoranthene co-treated with the compound] results in decreased expression of B4GALT1 mRNA (PMID 27858113)
- [Benzo(a)pyrene co-treated with benz(a)anthracene co-treated with benzo(b)fluoranthene co-treated with the compound] results in decreased expression of BATF mRNA (PMID 27858113)
- [Benzo(a)pyrene co-treated with benz(a)anthracene co-treated with benzo(b)fluoranthene co-treated with the compound] results in increased expression of BAX mRNA (PMID 27858113)
- [the compound co-treated with Tobacco Smoke Pollution] results in increased expression of BAX protein (PMID 33345606)
- the compound promotes the reaction [Tobacco Smoke Pollution results in increased expression of BAX protein] (PMID 33345606)
- [the compound co-treated with Tobacco Smoke Pollution] results in decreased expression of BCL2 protein (PMID 33345606)
- the compound promotes the reaction [Tobacco Smoke Pollution inhibits the reaction BCL2 protein] (PMID 33345606)
- [Benzo(a)pyrene co-treated with benz(a)anthracene co-treated with benzo(b)fluoranthene co-treated with the compound] results in decreased expression of BCL3 mRNA (PMID 27858113)
- [Benzo(a)pyrene co-treated with benz(a)anthracene co-treated with benzo(b)fluoranthene co-treated with the compound] results in increased expression of BCL6B mRNA (PMID 27858113)
- [Benzo(a)pyrene co-treated with benz(a)anthracene co-treated with benzo(b)fluoranthene co-treated with the compound] results in decreased expression of BCL7B mRNA (PMID 27858113)
- [Benzo(a)pyrene co-treated with benz(a)anthracene co-treated with benzo(b)fluoranthene co-treated with the compound] results in increased expression of BHLHE40 mRNA (PMID 27858113)
- [Benzo(a)pyrene co-treated with benz(a)anthracene co-treated with benzo(b)fluoranthene co-treated with the compound] results in increased expression of BIRC5 mRNA (PMID 27858113)
- [Benzo(a)pyrene co-treated with benz(a)anthracene co-treated with benzo(b)fluoranthene co-treated with the compound] results in increased expression of BLOC1S2 mRNA (PMID 27858113)
- [Benzo(a)pyrene co-treated with benz(a)anthracene co-treated with benzo(b)fluoranthene co-treated with the compound] results in decreased expression of BMAL1 mRNA (PMID 27858113)
- [Benzo(a)pyrene co-treated with benz(a)anthracene co-treated with benzo(b)fluoranthene co-treated with the compound] results in decreased expression of BMPR2 mRNA (PMID 27858113)
- [Benzo(a)pyrene co-treated with benz(a)anthracene co-treated with benzo(b)fluoranthene co-treated with the compound] results in increased expression of BSCL2 mRNA (PMID 27858113)
- [Benzo(a)pyrene co-treated with benz(a)anthracene co-treated with benzo(b)fluoranthene co-treated with the compound] results in increased expression of BTLA mRNA (PMID 27858113)
- [Benzo(a)pyrene co-treated with benz(a)anthracene co-treated with benzo(b)fluoranthene co-treated with the compound] results in decreased expression of C2CD3 mRNA (PMID 27858113)
- [Benzo(a)pyrene co-treated with benz(a)anthracene co-treated with benzo(b)fluoranthene co-treated with the compound] results in decreased expression of C5AR2 mRNA (PMID 27858113)
- [Benzo(a)pyrene co-treated with benz(a)anthracene co-treated with benzo(b)fluoranthene co-treated with the compound] results in decreased expression of C7 mRNA (PMID 27858113)
- [Benzo(a)pyrene co-treated with benz(a)anthracene co-treated with benzo(b)fluoranthene co-treated with the compound] results in decreased expression of CABP5 mRNA (PMID 27858113)
- [Benzo(a)pyrene co-treated with benz(a)anthracene co-treated with benzo(b)fluoranthene co-treated with the compound] results in decreased expression of CAR14 mRNA (PMID 27858113)
- the compound promotes the reaction [Tobacco Smoke Pollution results in increased cleavage of CASP3 protein] (PMID 33345606)
- [Benzo(a)pyrene co-treated with benz(a)anthracene co-treated with benzo(b)fluoranthene co-treated with the compound] results in decreased expression of CAV1 mRNA (PMID 27858113)
- [Benzo(a)pyrene co-treated with benz(a)anthracene co-treated with benzo(b)fluoranthene co-treated with the compound] results in decreased expression of CBFA2T3 mRNA (PMID 27858113)
- [Benzo(a)pyrene co-treated with benz(a)anthracene co-treated with benzo(b)fluoranthene co-treated with the compound] results in increased expression of CCBE1 mRNA (PMID 27858113)
- [Benzo(a)pyrene co-treated with benz(a)anthracene co-treated with benzo(b)fluoranthene co-treated with the compound] results in increased expression of CCDC184 mRNA (PMID 27858113)
- [Benzo(a)pyrene co-treated with benz(a)anthracene co-treated with benzo(b)fluoranthene co-treated with the compound] results in decreased expression of CCL4 mRNA (PMID 27858113)
- [Benzo(a)pyrene co-treated with benz(a)anthracene co-treated with benzo(b)fluoranthene co-treated with the compound] results in decreased expression of CCL5 mRNA (PMID 27858113)
- [Benzo(a)pyrene co-treated with benz(a)anthracene co-treated with benzo(b)fluoranthene co-treated with the compound] results in increased expression of CCL6 mRNA (PMID 27858113)
- [Benzo(a)pyrene co-treated with benz(a)anthracene co-treated with benzo(b)fluoranthene co-treated with the compound] results in increased expression of CCM2L mRNA (PMID 27858113)
- [Benzo(a)pyrene co-treated with benz(a)anthracene co-treated with benzo(b)fluoranthene co-treated with the compound] results in increased expression of CCND1 mRNA (PMID 27858113)
- [Benzo(a)pyrene co-treated with benz(a)anthracene co-treated with benzo(b)fluoranthene co-treated with the compound] results in increased expression of CCND2 mRNA (PMID 27858113)
- [Benzo(a)pyrene co-treated with benz(a)anthracene co-treated with benzo(b)fluoranthene co-treated with the compound] results in increased expression of CCNG1 mRNA (PMID 27858113)
- [Benzo(a)pyrene co-treated with benz(a)anthracene co-treated with benzo(b)fluoranthene co-treated with the compound] results in decreased expression of CCNJL mRNA (PMID 27858113)
- [Benzo(a)pyrene co-treated with benz(a)anthracene co-treated with benzo(b)fluoranthene co-treated with the compound] results in decreased expression of CCNL1 mRNA (PMID 27858113)
- [Benzo(a)pyrene co-treated with benz(a)anthracene co-treated with benzo(b)fluoranthene co-treated with the compound] results in increased expression of CCR7 mRNA (PMID 27858113)
- [Benzo(a)pyrene co-treated with benz(a)anthracene co-treated with benzo(b)fluoranthene co-treated with the compound] results in increased expression of CD151 mRNA (PMID 27858113)
- [Benzo(a)pyrene co-treated with benz(a)anthracene co-treated with benzo(b)fluoranthene co-treated with the compound] results in increased expression of CD200 mRNA (PMID 27858113)
- [Benzo(a)pyrene co-treated with benz(a)anthracene co-treated with benzo(b)fluoranthene co-treated with the compound] results in increased expression of CD209C mRNA (PMID 27858113)
- [Benzo(a)pyrene co-treated with benz(a)anthracene co-treated with benzo(b)fluoranthene co-treated with the compound] results in increased expression of CD34 mRNA (PMID 27858113)
- [Benzo(a)pyrene co-treated with benz(a)anthracene co-treated with benzo(b)fluoranthene co-treated with the compound] results in increased expression of CD37 mRNA (PMID 27858113)
- [Benzo(a)pyrene co-treated with benz(a)anthracene co-treated with benzo(b)fluoranthene co-treated with the compound] results in increased expression of CD48 mRNA (PMID 27858113)
- [Benzo(a)pyrene co-treated with benz(a)anthracene co-treated with benzo(b)fluoranthene co-treated with the compound] results in increased expression of CD69 mRNA (PMID 27858113)
- [Benzo(a)pyrene co-treated with benz(a)anthracene co-treated with benzo(b)fluoranthene co-treated with the compound] results in increased expression of CD79B mRNA (PMID 27858113)
- [Benzo(a)pyrene co-treated with benz(a)anthracene co-treated with benzo(b)fluoranthene co-treated with the compound] results in decreased expression of CD99 mRNA (PMID 27858113)
- [the compound co-treated with Tobacco Smoke Pollution] results in decreased expression of CDH1 protein (PMID 33345606)
- the compound promotes the reaction [Tobacco Smoke Pollution results in decreased expression of CDH1 protein] (PMID 33345606)
- [Benzo(a)pyrene co-treated with benz(a)anthracene co-treated with benzo(b)fluoranthene co-treated with the compound] results in decreased expression of CDH16 mRNA (PMID 27858113)
- [Benzo(a)pyrene co-treated with benz(a)anthracene co-treated with benzo(b)fluoranthene co-treated with the compound] results in decreased expression of CDHR4 mRNA (PMID 27858113)
- [Benzo(a)pyrene co-treated with benz(a)anthracene co-treated with benzo(b)fluoranthene co-treated with the compound] results in increased expression of CDKN1A mRNA (PMID 27858113)
- [Benzo(a)pyrene co-treated with benz(a)anthracene co-treated with benzo(b)fluoranthene co-treated with the compound] results in increased expression of CELF5 mRNA (PMID 27858113)
- [Benzo(a)pyrene co-treated with benz(a)anthracene co-treated with benzo(b)fluoranthene co-treated with the compound] results in decreased expression of CEP162 mRNA (PMID 27858113)
- [Benzo(a)pyrene co-treated with benz(a)anthracene co-treated with benzo(b)fluoranthene co-treated with the compound] results in increased expression of CES2B mRNA (PMID 27858113)
- [Benzo(a)pyrene co-treated with benz(a)anthracene co-treated with benzo(b)fluoranthene co-treated with the compound] results in increased expression of CES2C mRNA (PMID 27858113)
- [Benzo(a)pyrene co-treated with benz(a)anthracene co-treated with benzo(b)fluoranthene co-treated with the compound] results in increased expression of CES2E mRNA (PMID 27858113)
- [Benzo(a)pyrene co-treated with benz(a)anthracene co-treated with benzo(b)fluoranthene co-treated with the compound] results in decreased expression of CFB mRNA (PMID 27858113)
- [Benzo(a)pyrene co-treated with benz(a)anthracene co-treated with benzo(b)fluoranthene co-treated with the compound] results in decreased expression of CHD2 mRNA (PMID 27858113)
- [Benzo(a)pyrene co-treated with benz(a)anthracene co-treated with benzo(b)fluoranthene co-treated with the compound] results in increased expression of CHIA mRNA (PMID 27858113)
- [Benzo(a)pyrene co-treated with benz(a)anthracene co-treated with benzo(b)fluoranthene co-treated with the compound] results in decreased expression of CHST1 mRNA (PMID 27858113)
- [Benzo(a)pyrene co-treated with benz(a)anthracene co-treated with benzo(b)fluoranthene co-treated with the compound] results in increased expression of CIRBP mRNA (PMID 27858113)
- [Benzo(a)pyrene co-treated with benz(a)anthracene co-treated with benzo(b)fluoranthene co-treated with the compound] results in decreased expression of CITED2 mRNA (PMID 27858113)
- [Benzo(a)pyrene co-treated with benz(a)anthracene co-treated with benzo(b)fluoranthene co-treated with the compound] results in increased expression of CKAP2 mRNA (PMID 27858113)
- [Benzo(a)pyrene co-treated with benz(a)anthracene co-treated with benzo(b)fluoranthene co-treated with the compound] results in increased expression of CLEC1A mRNA (PMID 27858113)
- [Benzo(a)pyrene co-treated with benz(a)anthracene co-treated with benzo(b)fluoranthene co-treated with the compound] results in increased expression of CLEC4A1 mRNA (PMID 27858113)
- [Benzo(a)pyrene co-treated with benz(a)anthracene co-treated with benzo(b)fluoranthene co-treated with the compound] results in decreased expression of CLEC4G mRNA (PMID 27858113)
- [Benzo(a)pyrene co-treated with benz(a)anthracene co-treated with benzo(b)fluoranthene co-treated with the compound] results in increased expression of CLSTN2 mRNA (PMID 27858113)
- [Benzo(a)pyrene co-treated with benz(a)anthracene co-treated with benzo(b)fluoranthene co-treated with the compound] results in decreased expression of CMPK2 mRNA (PMID 27858113)
- [Benzo(a)pyrene co-treated with benz(a)anthracene co-treated with benzo(b)fluoranthene co-treated with the compound] results in decreased expression of COBL mRNA (PMID 27858113)
- [Benzo(a)pyrene co-treated with benz(a)anthracene co-treated with benzo(b)fluoranthene co-treated with the compound] results in decreased expression of COL1A1 mRNA (PMID 27858113)
- [Benzo(a)pyrene co-treated with benz(a)anthracene co-treated with benzo(b)fluoranthene co-treated with the compound] results in decreased expression of COL1A2 mRNA (PMID 27858113)
- [Benzo(a)pyrene co-treated with benz(a)anthracene co-treated with benzo(b)fluoranthene co-treated with the compound] results in increased expression of COL20A1 mRNA (PMID 27858113)
- [Benzo(a)pyrene co-treated with benz(a)anthracene co-treated with benzo(b)fluoranthene co-treated with the compound] results in decreased expression of COL3A1 mRNA (PMID 27858113)
- [the compound co-treated with Tobacco Smoke Pollution] results in increased expression of COL3A1 protein (PMID 33345606)
- the compound promotes the reaction [Tobacco Smoke Pollution results in increased expression of COL3A1 protein] (PMID 33345606)
- [Benzo(a)pyrene co-treated with benz(a)anthracene co-treated with benzo(b)fluoranthene co-treated with the compound] results in decreased expression of COL4A4 mRNA (PMID 27858113)
- [Benzo(a)pyrene co-treated with benz(a)anthracene co-treated with benzo(b)fluoranthene co-treated with the compound] results in decreased expression of COL5A3 mRNA (PMID 27858113)
- [Benzo(a)pyrene co-treated with benz(a)anthracene co-treated with benzo(b)fluoranthene co-treated with the compound] results in increased expression of COMMD3 mRNA (PMID 27858113)
- [Benzo(a)pyrene co-treated with benz(a)anthracene co-treated with benzo(b)fluoranthene co-treated with the compound] results in increased expression of COQ10B mRNA (PMID 27858113)
- [Benzo(a)pyrene co-treated with benz(a)anthracene co-treated with benzo(b)fluoranthene co-treated with the compound] results in increased expression of COQ8A mRNA (PMID 27858113)
- [Benzo(a)pyrene co-treated with benz(a)anthracene co-treated with benzo(b)fluoranthene co-treated with the compound] results in increased expression of CORO2A mRNA (PMID 27858113)
- [Benzo(a)pyrene co-treated with benz(a)anthracene co-treated with benzo(b)fluoranthene co-treated with the compound] results in decreased expression of CPLX2 mRNA (PMID 27858113)
- [Benzo(a)pyrene co-treated with benz(a)anthracene co-treated with benzo(b)fluoranthene co-treated with the compound] results in increased expression of CPNE4 mRNA (PMID 27858113)
- [Benzo(a)pyrene co-treated with benz(a)anthracene co-treated with benzo(b)fluoranthene co-treated with the compound] results in decreased expression of CPNE5 mRNA (PMID 27858113)
- [Benzo(a)pyrene co-treated with benz(a)anthracene co-treated with benzo(b)fluoranthene co-treated with the compound] results in increased expression of CPT1C mRNA (PMID 27858113)
- [Benzo(a)pyrene co-treated with benz(a)anthracene co-treated with benzo(b)fluoranthene co-treated with the compound] results in increased expression of CR2 mRNA (PMID 27858113)
- [Benzo(a)pyrene co-treated with benz(a)anthracene co-treated with benzo(b)fluoranthene co-treated with the compound] results in decreased expression of CRK mRNA (PMID 27858113)
- [Benzo(a)pyrene co-treated with benz(a)anthracene co-treated with benzo(b)fluoranthene co-treated with the compound] results in increased expression of CRNDE mRNA (PMID 27858113)
- [Benzo(a)pyrene co-treated with benz(a)anthracene co-treated with benzo(b)fluoranthene co-treated with the compound] results in increased expression of CST8 mRNA (PMID 27858113)
- [Benzo(a)pyrene co-treated with benz(a)anthracene co-treated with benzo(b)fluoranthene co-treated with the compound] results in increased expression of CTLA2B mRNA (PMID 27858113)
- [Benzo(a)pyrene co-treated with benz(a)anthracene co-treated with benzo(b)fluoranthene co-treated with the compound] results in decreased expression of CXCL13 mRNA (PMID 27858113)
- [Benzo(a)pyrene co-treated with benz(a)anthracene co-treated with benzo(b)fluoranthene co-treated with the compound] results in decreased expression of CXCL5 mRNA (PMID 27858113)
- [Benzo(a)pyrene co-treated with benz(a)anthracene co-treated with benzo(b)fluoranthene co-treated with the compound] results in increased expression of CXCR5 mRNA (PMID 27858113)
- [Benzo(a)pyrene co-treated with benz(a)anthracene co-treated with benzo(b)fluoranthene co-treated with the compound] results in decreased expression of CXCR6 mRNA (PMID 27858113)
- [Benzo(a)pyrene co-treated with benz(a)anthracene co-treated with benzo(b)fluoranthene co-treated with the compound] results in increased expression of CXCR7 mRNA (PMID 27858113)
- [Benzo(a)pyrene co-treated with benz(a)anthracene co-treated with benzo(b)fluoranthene co-treated with the compound] results in decreased expression of CYLD mRNA (PMID 27858113)
- [Benzo(a)pyrene co-treated with benz(a)anthracene co-treated with benzo(b)fluoranthene co-treated with the compound] results in decreased expression of CYP17A1 mRNA (PMID 27858113)
- [Benzo(a)pyrene co-treated with benz(a)anthracene co-treated with benzo(b)fluoranthene co-treated with the compound] results in increased expression of CYP1A1 mRNA (PMID 27858113)
- [CYP1A1 protein co-treated with Trichloroepoxypropane] results in increased metabolism of the compound (PMID 8961944)
- EPHX1 protein promotes the reaction [CYP1A1 protein results in increased metabolism of the compound] (PMID 8961944)
- [fluoranthene co-treated with pyrene co-treated with benz(a)anthracene co-treated with the compound co-treated with benzo(b)fluoranthene co-treated with benzo(k)fluoranthene co-treated with Benzo(a)pyrene] results in increased expression of CYP1A1 mRNA (PMID 7750161)
- [CYP1A2 protein co-treated with Trichloroepoxypropane] results in increased metabolism of the compound (PMID 8961944)
- EPHX1 protein promotes the reaction [CYP1A2 protein results in increased metabolism of the compound] (PMID 8961944)
- [fluoranthene co-treated with pyrene co-treated with benz(a)anthracene co-treated with the compound co-treated with benzo(b)fluoranthene co-treated with benzo(k)fluoranthene co-treated with Benzo(a)pyrene] results in increased expression of CYP1A2 mRNA (PMID 7750161)
- [Benzo(a)pyrene co-treated with benz(a)anthracene co-treated with benzo(b)fluoranthene co-treated with the compound] results in increased expression of CYP1B1 mRNA (PMID 27858113)
- [Benzo(a)pyrene co-treated with benz(a)anthracene co-treated with benzo(b)fluoranthene co-treated with the compound] results in increased expression of CYS1 mRNA (PMID 27858113)

Compound: chrysene (MeSH C031180)
